Glycogen biosynthesis in Pseudomonas paraeruginosa (strain DSM 24068 / PA7) (Pseudomonas aeruginosa (strain PA7))

Class: Glycan biosynthesis

Member: Glycogen synthase, gene glgA (PSPA7_3141), UniProt A6V616, EC 2.4.1.21
  [(1->4)-alpha-D-glucosyl](n) + ADP-alpha-D-glucose = [(1->4)-alpha-D-glucosyl](n+1) + ADP + H(+) [RHEA:18189]
  Evidence for the pathway: by sequence model
Member: 1,4-alpha-glucan branching enzyme GlgB, gene glgB (PSPA7_3153), UniProt A6V628, EC 2.4.1.18
  Transfers a segment of a (1->4)-alpha-D-glucan chain to a primary hydroxy group in a similar glucan chain.
  Function: Catalyzes the formation of the alpha-1,6-glucosidic linkages in glycogen by scission of a 1,4-alpha-linked oligosaccharide from growing alpha-1,4-glucan chains and the subsequent attachment of the oligosaccharide to the alpha-1,6 position.
  Evidence for the pathway: by sequence model
